High levels of p53 caused by severe stress such as irreversible DNA damage increase oxidative stress to promote the elimination of damaged cells and prevent tumorigenesis
Metabolic regulation of oxygen and redox homeostasis by p53: lessons from evolutionary biology?. Jie Zhuang, et al. Free Radic Biol Med. ;53(6):1279-1285. PMC3444283, F4

High levels of p53 caused by severe stress such as irreversible DNA damage increase oxidative stress to promote the elimination of damaged cells and prevent tumorigenesis. p53 can transactivate genes capable of generating ROS during apoptosis. In contrast to the antioxidant effects of p53 shown in , the inhibition of both mitochondrial metabolism and the pentose phosphate pathway may also contribute to increase cellular oxidative stress.

Automatic matches of the figure's words to Homo sapiens gene names (unchecked): TP53, TP63, TP73, NUFIP2, BAX, PPARGC1A, H6PD, TP53I3, MRPL41, BBC3, FDXR
